Oligopeptide transport ATP-binding protein oppF (oppF, b1247, UniProt P77737)

Organism: Escherichia coli K-12 MG1655
EC: 7.4.2.6
Location: Cell inner membrane; Peripheral membrane protein
General function: Involved in nucleotide binding
Specific function: Part of the binding-protein-dependent transport system for oligopeptides. Probably responsible for energy coupling to the transport system

Metabolites
Adenosine triphosphate; ADP; Hydrogen ion; L-alanine-D-glutamate-meso-2,6-diaminoheptanedioate; L-Alanine-D-glutamate-meso-2,6-diaminoheptanedioate-D-alanine; Phosphate; Water

Gene Ontology
Function: adenyl nucleotide binding; adenyl ribonucleotide binding; ATP binding; ATPase activity; binding; catalytic activity; hydrolase activity; hydrolase activity, acting on acid anhydrides; hydrolase activity, acting on acid anhydrides, in phosphorus-containing anhydrides; nucleoside binding; nucleoside-triphosphatase activity; nucleotide binding; peptide transporter activity; purine nucleoside binding; pyrophosphatase activity; substrate-specific transporter activity; transporter activity
Process: establishment of localization; peptide transport; transport

References
PMID 9097039, PMID 9278503, PMID 16738553